MNXR111836: alcophosphamide:NAD+ oxidoreductase

Reaction: Alcophosphamide + NAD(+) = NADH + H(+) + Aldophosphamide
Mass and charge balanced.
Compounds:
- Alcophosphamide (MNXM10616; chebi:80559), C7H17Cl2N2O3P, charge 0, SMILES NP(=O)(OCCCO)N(CCCl)CCCl
- NAD(+) (MNXM8; chebi:57540), C21H26N7O14P2, charge -1, SMILES NC(=O)C1=CC=C[N+]([C@@H]2O[C@H](COP(=O)([O-])OP(=O)([O-])OC[C@H]3O[C@@H](N4C=NC5=C4N=CN=C5N)[C@H](O)[C@@H]3O)[C@@H](O)[C@H]2O)=C1
- NADH (MNXM10; chebi:57945), C21H27N7O14P2, charge -2, SMILES NC(=O)C1=CN([C@@H]2O[C@H](COP(=O)([O-])OP(=O)([O-])OC[C@H]3O[C@@H](N4C=NC5=C4N=CN=C5N)[C@H](O)[C@@H]3O)[C@@H](O)[C@H]2O)C=CC1
- H(+) (MNXM1; mnx:PROTON), H, charge 1, SMILES [H+]
- Aldophosphamide (MNXM2968; chebi:2560), C7H15Cl2N2O3P, charge 0, SMILES NP(=O)(OCCC=O)N(CCCl)CCCl
EC numbers: 1.1.1.1 (alcohol dehydrogenase)

The same reaction in each source database:
- KEGG R08281 (alcophosphamide:NAD+ oxidoreductase): Aldophosphamide + NADH + H+ <=> Alcophosphamide + NAD+
- ModelSEED rxn11809 (alcophosphamide:NAD+ oxidoreductase; R08281): NADH + H+ + Aldophosphamide = NAD + Alcophosphamide
